# transmembrane reductase
KEGG ortholog K08371
Symbol: CYB561D2
EC: 7.2.1.3

## Functional classification
  KEGG Orthology (KO) > Brite Hierarchies > Protein families: signaling and cellular processes > Transporters
  Transporters > Other transporters > Transmembrane electron carriers

## Genes in model organisms
  Homo sapiens (human): CYB561D2
  Mus musculus (house mouse): Cyb561d2
  Drosophila melanogaster (fruit fly): CG10165, CG13077
  Rattus norvegicus (rat): Cyb561d2
  Danio rerio (zebrafish): cyb561d2

## Cross-references
  TC: 5.B.2.1
